Regulon: FucR regulon
Species: Lactobacillus rhamnosus GG
Database: RegPrecise 3
Biological process: Fucose utilization
Effector: L-fuculose-1-phosphate
Regulator family: DeoR
Regulator locus tag: LGG_02680
Regulog: FucR - Lactobacillaceae
Regulator type: Transcription factor
Regulation mode: repressor
Size: 4 genes in 1 operons
Method: comparative genomics reconstruction; positions are relative to the first gene's start codon

Regulated operons:
Operon fucI-fucK-fucT-fucU
  Site: CTGTGAAGAAAATTGACGA at -154 (score 5.8)
  fucI (LGG_02685): L-fucose isomerase (EC 5.3.1.25)
  fucK (LGG_02684): L-fuculokinase (EC 2.7.1.51)
  fucT (LGG_02683): Predicted fucose transporter
  fucU (LGG_02682): L-fucose mutarotase (EC 5.1.3.n2)
